S-adenosyl-L-methionine biosynthesis in Bacillus cereus (strain G9842)

Class: Amino-acid biosynthesis

Sub-pathway: S-adenosyl-L-methionine from L-methionine
Step 1 of 1: S-adenosylmethionine synthase, gene metK (BCG9842_B0363), UniProt B7IL28, EC 2.5.1.6
  L-methionine + ATP + H2O = S-adenosyl-L-methionine + phosphate + diphosphate [RHEA:21080]
  Cofactors: Mg(2+), K(+)
  Location: Cytoplasm
  Function: Catalyzes the formation of S-adenosylmethionine (AdoMet) from methionine and ATP. The overall synthetic reaction is composed of two sequential steps, AdoMet formation and the subsequent tripolyphosphate hydrolysis which occurs prior to release of AdoMet from the enzyme.
  Evidence for the pathway: by sequence model
